Organism: Escherichia coli K-12 MG1655
Source: RegulonDB 14.5
Location: 42403-45750, forward strand
Promoter sequences: the transcription start is the capital letter

Genes in order:
1. fixA (b0041): putative electron transfer flavoprotein FixA
2. fixB (b0042): putative electron transfer flavoprotein FixB
3. fixC (b0043): putative oxidoreductase FixC
4. fixX (b0044): putative ferredoxin FixX

Transcription units:
- fixA, fixB, fixC, fixX, from promoter fixAp (sigma70), start -78 from fixA, sequence tattgaaagttggatttatctgcgtgtgacattttcaatattggtgattaaagttttattTcaaaattaaagggcgtgata; activated by CaiF-L-carnitine, FNR, CRP-cyclic-AMP. Strong evidence, PMID 7473063, 32794733.

Operon: fixABCX
